RIPOR1 (Homo sapiens): relations recorded in Comparative Toxicogenomics Database

RIPOR1 is affected by 2,3,7,8-tetrachlorodibenzodioxine [PMID 22903824]; 2-methylcholine [PMID 21179406]; 5-aza-2'-deoxycytidine [PMID 23300844]; Arsenic [PMID 25304211, 32525701]; FR900359 [PMID 37730182]; N(alpha)-methyl-L-tryptophan [PMID 31054353]; aflatoxin B1 [PMID 27153756]; aristolochic acid A [PMID 33212167]; benzo[a]pyrene [PMID 27901495]; benzo[e]pyrene [PMID 30157460]; bisphenol A [PMID 31601247]; cadmium atom [PMID 35301059]; caffeine [PMID 35688186]; calcitriol [PMID 16002434]; cisplatin [PMID 23300844]; cyclosporin A [PMID 25562108]; dicrotophos [PMID 28302478]; disodium selenite [PMID 18175754]; doxorubicin [PMID 29803840]; ethylparaben [PMID 37690743]; leflunomide [PMID 28988120]; methapyrilene [PMID 30157460]; paracetamol [PMID 22230336]; silicon dioxide [PMID 25351596]; sunitinib [PMID 31533062].
RIPOR1 is affected by valproic acid [PMID 25979313, 29154799].